7,8-dihydroneopterin triphosphate biosynthesis in Yersinia enterocolitica serotype O:8 / biotype 1B (strain NCTC 13174 / 8081)

Class: Cofactor biosynthesis

Sub-pathway: 7,8-dihydroneopterin triphosphate from GTP
Step 1 of 1: GTP cyclohydrolase 1, gene folE (YE2818), UniProt A1JU09, EC 3.5.4.16
  GTP + H2O = 7,8-dihydroneopterin 3'-triphosphate + formate + H(+) [RHEA:17473]
  Evidence for the pathway: by sequence model
